MNXR194001: reaction in the MetaNetX namespace

Reaction: L-4-(L-arginin-2-N-yl)aspartate [side 1] = L-4-(L-arginin-2-N-yl)aspartate [side 2]
Mass and charge balanced. Transport between compartments.
Compounds:
- L-4-(L-arginin-2-N-yl)aspartate (MNXM8339; chebi:137991), C10H19N5O5, charge 0, SMILES NC(=[NH2+])NCCC[C@H](NC(=O)C[C@H]([NH3+])C(=O)[O-])C(=O)[O-]

The same reaction in each source database:
- MetaCyc TRANS-RXN-411: N-beta-aspartyl-L-arginine [inside] => N-beta-aspartyl-L-arginine [outside]
